mmu-miR-669h-5p
Mus musculus, miRTarBase

Content: experimentally tested microRNA to target interactions; genes are those of the organism named

Weak evidence from HITS-CLIP, PMID 19536157 (1):
- Stk10 (serine/threonine kinase 10)

Weak evidence from HITS-CLIP, PMID 21258322 (2):
Eid2b, Ptp4a3

Weak evidence from HITS-CLIP, PMID 23142080 (1):
Gmeb1

Weak evidence from HITS-CLIP, PMID 23597149 (2):
Dmrta1 Slc6a17

Weak evidence from HITS-CLIP, PMID 25083871 (2):
- Slc60a2c (solute carrier family 60 member 2C)
- Tyw1 (tRNA-yW synthesizing protein 1 homolog (S. cerevisiae))
